# Inhibitors of NF-kappaB (IκB) family proteins
Class: protein

Members:
BCL3 transcription coactivator: BCL3 (BCL3 transcription coactivator)
NFKB inhibitor zeta: NFKBIZ (NFKB inhibitor zeta)